Organism: Homo sapiens
Source: miRTarBase
Content: experimentally tested microRNA to target interactions; genes are those of the organism named

Repressed targets with strong evidence (30):
- ABCB1 (ATP binding cassette subfamily B member 1): qRT-PCR, Luciferase reporter assay, Western blot (site CTCATTTTTGTGGGAATGGTTA); PMID 18645025
- ADAM10 (ADAM metallopeptidase domain 10): Luciferase reporter assay, qRT-PCR, Western blot; Western blotting, Immunohistochemistry (IHC), Luciferase reporter assay, qRT-PCR (site TTTATCAAAATATTTAAACGGTTT); PMID 25151965, 32710569
- AKT1 (AKT serine/threonine kinase 1): qRT-PCR, Western blot; PMID 20816946
- ATF2 (activating transcription factor 2): Western blotting, Immunohistochemistry (IHC), Luciferase reporter assay, qRT-PCR (site TTGATCAGACTGAAAAACGGTTT); PMID 32710569
- BCL2 (BCL2 apoptosis regulator): qRT-PCR, Western blot; PMID 20816946
- CAB39 (calcium binding protein 39): qRT-PCR, Luciferase reporter assay, Western blot, Microarray (site AUCUGCUGUUAAGUGAACGGUUU); Immunocytochemistry, In situ hybridization, Northern blot, qRT-PCR, Western blot; In situ hybridization, Luciferase reporter assay, qRT-PCR, Western blot; Immunofluorescence, Immunohistochemistry, Luciferase reporter assay, qRT-PCR, Western blot; qRT-PCR, Luciferase reporter assay, Western blot, Microarray, Immunocytochemistry, In situ hybridization, Northern blot, Other; PMID 20227367, 22844503, 22179124, 27476171, 34048322
- CAV1 (caveolin 1): Luciferase reporter assay, Western blotting, qRT-PCR; PMID 32013265
- CDKN2D (cyclin dependent kinase inhibitor 2D): Luciferase reporter assay, Western blot (site AACGGUU); qRT-PCR, Western blotting (site CAGGCCACAGCCACCTAAACGGTTCAG, CTAAGTAGAATAAAGAAAAACGGTTAAA); PMID 26019450, 34112884
- CPNE3 (copine 3): Luciferase reporter assay, qRT-PCR, Western blot, Flow (site aaUUGAGAUUUGUUAAAACGGUUa); PMID 24574214
- DCBLD2 (discoidin, CUB and LCCL domain containing 2): Luciferase reporter assay, qRT-PCR, Western blot (site UUAUUCGCUGAUGUAAACGGUUA); PMID 24918822
- ETS1 (ETS proto-oncogene 1, transcription factor): Luciferase reporter assay, Western blotting, Microarray, qRT-PCR; PMID 33271553
- FNTA (farnesyltransferase, CAAX box, subunit alpha): Luciferase reporter assay, qRT-PCR; PMID 31897215
- HELLS (helicase, lymphoid specific): Luciferase reporter assay, Western blotting, qRT-PCR (site AGAUAGAUUGUCUGAAACGGUUA); PMID 33460027
- IKBKB (inhibitor of nuclear factor kappa B kinase subunit beta): Luciferase reporter assay (site AAAAGUGCUUGGAGUACGGUUU, AAAAGUGCUUGGAGUACGGAAU); PMID 23740840
- IL6 (interleukin 6): Luciferase reporter assay, qRT-PCR, Western blot; PMID 27461244
- IL6R (interleukin 6 receptor): qRT-PCR, Western blot (site AUUUCUGAGAUCAAAACGGUUU); Luciferase reporter assay; qRT-PCR, Western blot, HITS-CLIP, Luciferase reporter assay; PMID 24445140, 25623956, 32989397
- KDM7A (lysine demethylase 7A): Luciferase reporter assay, Western blotting, CLIP-seq (site ctagCAG-AGGTGTAAGGATGagca); PMID 38943031
- MAP3K1 (mitogen-activated protein kinase kinase kinase 1): Luciferase reporter assay, Western blot; PMID 26019450
- MAPK1 (mitogen-activated protein kinase 1): Immunofluorescence, Luciferase reporter assay, qRT-PCR, Western blot; PMID 27780852
- MIF (macrophage migration inhibitory factor): ELISA, Luciferase reporter assay, Microarray, qRT-PCR, Western blot (site GCCCACCCCAACCTTCTGGTGGGGAGAAATAAACGGTTTAGA, GCCCACCCAACCTTCTGGTGGGGAGAAATAGGTACTGAAGA); Luciferase reporter assay, Western blot; Luciferase reporter assay (site ugguggggagaaauaaacgguuu); Luciferase reporter assay (site AACGGUU, UUGCCAA); ELISA, Luciferase reporter assay, Microarray, qRT-PCR, Western blot, Other, rna-seq (site TTCTGGTGGGGAGAAATAAACGGTTTAGA); ELISA, Luciferase reporter assay, Microarray, qRT-PCR, Western blot, Other, rna-seq (site UGGUGGGGAGAAAUAAACGGUUU); ELISA, Luciferase reporter assay, Microarray, qRT-PCR, Western blot, Other, rna-seq; PMID 19318487, 24138931, 26884830, 28086136, 34112884, 33804111, 20026422
- MMP2 (matrix metallopeptidase 2): qRT-PCR, Western blot; PMID 20816946, 27173190
- MMP9 (matrix metallopeptidase 9): qRT-PCR, Western blot; PMID 20816946
- MYC (MYC proto-oncogene, bHLH transcription factor): Luciferase reporter assay (site GGAAAAGUAAGGAAAACGAUUC); Luciferase reporter assay (site GGAAAAGTAAGGAAAACGATTC, GGAAAAGTAAGGAAUUGCCAAC); Luciferase reporter assay, qRT-PCR, Western blot (site AGUAAGGAAAACGAUU); PMID 21464222, 25310895, 27571748
- OXTR (oxytocin receptor): Luciferase reporter assay; PMID 26273428
- PSMB8 (proteasome 20S subunit beta 8): qRT-PCR, Western blotting (site CTAAGTAGAATAAAGAAAAACGGTTAAA); PMID 34112884
- RAB14 (RAB14, member RAS oncogene family): Flow, Luciferase reporter assay, Microarray, qRT-PCR, Western blot, Reporter assay (site CTTGGCAATTCTATGCCCTAGT, CCCAAAGGCTCTATGCCCTAGT); PMID 21358675
- RAB5A (RAB5A, member RAS oncogene family): Luciferase reporter assay, qRT-PCR, Western blot, Flow (site aaugCAGAAUUAGGAAAACGGUUc); PMID 24574214
- S1PR3 (sphingosine-1-phosphate receptor 3): Luciferase reporter assay, qRT-PCR; PMID 31897215
- TMED7 (transmembrane p24 trafficking protein 7): qRT-PCR, Western blot; PMID 20816946
- TSC1 (TSC complex subunit 1): qRT-PCR, Western blot (site 5'GCUGACUGAAUGCAGAACGGUUU3'); Flow, Luciferase reporter assay, qRT-PCR, Western blot; Luciferase reporter assay, Western blotting, qRT-PCR; PMID 26458815, 25915427, 32013265

Weak evidence from HITS-CLIP, PMID 23824327 (1):
SZRD1

Weak evidence from HITS-CLIP, PMID 27418678 (1):
- ZDHHC14 (zDHHC palmitoyltransferase 14)

Weak evidence from Microarray, PMID 20218812 (2):
- ARPP19 (cAMP regulated phosphoprotein 19)
- UBE2H (ubiquitin conjugating enzyme E2 H)

Weak evidence from PAR-CLIP, PMID 22012620 (1):
CUX2

Weak evidence from qRT-PCR, PMID 23294929 (4):
FRZB, OSR1, PKD1, ROR2

microRNA: hsa-miR-451a
